Relations of Saccharomyces cerevisiae methylselenol in KEGG, through Pathway Commons
These relations were computed from reaction records, so a cited paper may support only one of the underlying steps.

methylselenol is produced from L-selenomethionine; methylseleninic acid.